Pathway figure: Genome-Wide Association Study of Plasma Polyunsaturated Fatty Acids in the InCHIANTI Study
Paper: Genome-Wide Association Study of Plasma Polyunsaturated Fatty Acids in the InCHIANTI Study. Toshiko Tanaka, et al. PLoS Genet. 2009 Jan;5(1):e1000338. PMC2613033, F1
Text mining of the figure suggests these Homo sapiens genes: FADS2, EDA, FADS1, ELOVL2

Caption: The fatty acids examined in the study are indicated in bold. The dashed arrows indicate pathways absent in mammals.
